Organism: Bacteria and Archaea
Source: COG database 2024

Orthologous groups:
- CcmA: Cytoskeletal protein CcmA, bactofilin family (COG1664)
- Actin-related protein (COG5277)

Functional category: Cytoskeleton
